MetaCyc pathway class: Isopentenyl Diphosphate Biosynthesis

ModelSEED biochemistry holds 29 reactions in this class.

Broader classes: Hemiterpene Biosynthesis; Terpenoid Biosynthesis; Secondary Metabolite Biosynthesis

Narrower classes: Methylerythritol Phosphate Pathways; Mevalonate Pathways

Pathways whose reactions all fall in this class (5):
- methylerythritol phosphate pathway I (15 reactions)
- methylerythritol phosphate pathway II (15 reactions)
- mevalonate pathway I (8 reactions)
- mevalonate pathway II (archaea) (9 reactions)
- mevalonate pathway III (archaea) (9 reactions)